Data on one enzyme class from the literature (BRENDA) (part 1 of 3)
Reaction: ADP + D-fructose 6-phosphate = AMP + D-fructose 1,6-bisphosphate
Natural substrates and products in Pyrococcus horikoshii: ADP + D-fructose 6-phosphate -> AMP + D-fructose 1,6-bisphosphate [Currie 2009, Gonzalez-Ordenes 2018, Castro-Fernandez 2017]
Substrates and products in Pyrococcus horikoshii: D-fructose 6-phosphate + ADP -> D-fructose 1,6-bisphosphate + AMP (100% activity) [Currie 2009]; D-fructose 6-phosphate + CDP -> D-fructose 1,6-bisphosphate + CMP (about 35% activity compared to ADP) [Currie 2009]; D-fructose 6-phosphate + GDP -> D-fructose 1,6-bisphosphate + GMP (about 50% activity compared to ADP) [Currie 2009]; D-fructose 6-phosphate + IDP -> D-fructose 1,6-bisphosphate + IMP (about 50% activity compared to ADP) [Currie 2009]; D-fructose 6-phosphate + UDP -> D-fructose 1,6-bisphosphate + UMP (about 105% activity compared to ADP) [Currie 2009]; ADP + D-fructose 6-phosphate -> AMP + D-fructose 1,6-bisphosphate [Merino 2012]; the PFK from Pyrococcus horikoshii (PhPFK) has no activity with glucose [Castro-Fernandez 2017]
Cofactors in Pyrococcus horikoshii: ADP [Currie 2009, Castro-Fernandez 2017]; CDP [Currie 2009]; GDP [Currie 2009]; IDP [Currie 2009]; UDP [Currie 2009]; ADP (dependent on) [Gonzalez-Ordenes 2018]
Metals and ions in Pyrococcus horikoshii: CaCl2 (2 mM ADP and 2 mM D-fructose 6-phosphate, CaCl2 show the lowest activity with 75% of the activity measured in the presence of MgCl2, activity does not change with the cation concentration in the range of 2.5 to 7 mM) [Currie 2009]; MgSO4 (2 mM ADP and 2 mM D-fructose 6-phosphate, magnesium is tested with 2 counter ions to discard any effect of the anion) [Currie 2009]; MnCl2 (2 mM ADP and 2 mM D-fructose 6-phosphate, increase in enzyme activity with the increase in MnCl2 concentration from 2.5 to 7 mM is observed) [Currie 2009]; no significant activity is detected in the presence of Zn2+ [Currie 2009]; Ni2+ (highest activity in the presence of 2.5 mM NiSO4) [Currie 2009]; NiSO4 (2 mM ADP and 2 mM D-fructose 6-phosphate, highest PhPFK activity is obtained with NiSO4 (97 units/mg), decrease in enzyme activity with the increase in MnCl2 concentration from 2.5 to 7 mM is observed) [Currie 2009]; ZnCl2 (2 mM ADP and 2 mM D-fructose 6-phosphate, no significant activity) [Currie 2009]; divalent cation is strictly required for activity, the true substrate seems to be the metal-nucleotide complex. The enzyme is promiscuous in relation to its metal usage where the only considerations for metal assisted catalysis seem to be related to the ionic radii and coordination geometry of the cations. The metal cation is bound to the highly conserved NXXE motif, which constitutes one of the signatures of the ribokinase superfamily. The binding of a second metal to the enzyme produces a complex with a reduced catalytic constant [Merino 2012]; Mg2+ (required) [Gonzalez-Ordenes 2018, Castro-Fernandez 2017]
Inhibitors (-) in Pyrococcus horikoshii: Ca2+ (about 50% activity at 2.5 mM) [Currie 2009]; Mg2+ (about 60% activity at 2.5 mM) [Currie 2009]; Mn2+ (about 70% activity at 2.5 mM) [Currie 2009]; NaCl (moderate inhibition by 300 mM NaCl or higher concentration) [Gonzalez-Ordenes 2018]; enzyme PhPFK is not significantly inhibited by D-glucose [Castro-Fernandez 2017]
KM in Pyrococcus horikoshii: 0.00395 mM for D-fructose 6-phosphate (A71E mutant, at 50°C) [Currie 2009]; 0.00395 mM for D-fructose 6-phosphate (mutant enzyme A71E, at 50°C) [Currie 2009]; 0.00708 mM for D-fructose 6-phosphate (Q97A mutant, at 50°C) [Currie 2009]; 0.00708 mM for D-fructose 6-phosphate (mutant enzyme Q97A, at 50°C) [Currie 2009]; 0.00747 mM for ADP (Q97A mutant, at 50°C) [Currie 2009]; 0.00747 mM for ADP (mutant enzyme Q97A, at 50°C) [Currie 2009]; 0.00902 mM for D-fructose 6-phosphate (S189A mutant, at 50°C) [Currie 2009]; 0.00902 mM for D-fructose 6-phosphate (mutant enzyme S189A, at 50°C) [Currie 2009]; 0.0127 mM for D-fructose 6-phosphate (D433A mutant, at 50°C) [Currie 2009]; 0.0127 mM for D-fructose 6-phosphate (mutant enzyme D433A, at 50°C) [Currie 2009]; 0.0132 mM for ADP (wild type enzyme, at 50°C) [Currie 2009]; 0.0136 mM for ADP (A71E mutant, at 50°C) [Currie 2009]; 0.0136 mM for ADP (mutant enzyme A71E, at 50°C) [Currie 2009]; 0.0139 mM for ADP (D433A mutant, at 50°C) [Currie 2009]; 0.0139 mM for ADP (mutant enzyme D433A, at 50°C) [Currie 2009]; 0.0145 mM for ADP (R191A mutant, at 50°C) [Currie 2009]; 0.0145 mM for ADP (mutant enzyme R191A, at 50°C) [Currie 2009]; 0.0152 mM for D-fructose 6-phosphate (wild type enzyme, at 50°C) [Currie 2009]; 0.016 mM for ADP (S189A mutant, at 50°C) [Currie 2009]; 0.016 mM for ADP (mutant enzyme S189A, at 50°C) [Currie 2009]; 0.0208 mM for ADP (S263A mutant, at 50°C) [Currie 2009]; 0.0208 mM for ADP (mutant enzyme S263A, at 50°C) [Currie 2009]; 0.0238 mM for ADP (N15A mutant, at 50°C) [Currie 2009]; 0.0238 mM for ADP (mutant enzyme N15A, at 50°C) [Currie 2009]; 0.0295 mM for ADP (Q224A mutant, at 50°C) [Currie 2009]; 0.0295 mM for ADP (mutant enzyme Q224A, at 50°C) [Currie 2009]; 0.0296 mM for ADP (S183E mutant, at 50°C) [Currie 2009]; 0.0296 mM for ADP (mutant enzyme S183E, at 50°C) [Currie 2009]; 0.0379 mM for ADP (K158A mutant, at 50°C) [Currie 2009]; 0.0379 mM for ADP (mutant enzyme K158A, at 50°C) [Currie 2009]; 0.0386 mM for D-fructose 6-phosphate (Q224A mutant, at 50°C) [Currie 2009]; 0.0386 mM for D-fructose 6-phosphate (mutant enzyme Q224A, at 50°C) [Currie 2009]; 0.0395 mM for D-fructose 6-phosphate (S263A mutant, at 50°C) [Currie 2009]; 0.0395 mM for D-fructose 6-phosphate (mutant enzyme S263A, at 50°C) [Currie 2009]; 0.0605 mM for ADP (R191E mutant, at 50°C) [Currie 2009]; 0.0605 mM for ADP (mutant enzyme R191E, at 50°C) [Currie 2009]; 0.0724 mM for ADP (N160A mutant, at 50°C) [Currie 2009]
KM in Pyrococcus horikoshii: 0.0724 mM for ADP (mutant enzyme N160A, at 50°C) [Currie 2009]; 0.0865 mM for D-fructose 6-phosphate (S183E mutant, at 50°C) [Currie 2009]; 0.0865 mM for D-fructose 6-phosphate (mutant enzyme S183E, at 50°C) [Currie 2009]; 0.103 mM for D-fructose 6-phosphate (N15A mutant, at 50°C) [Currie 2009]; 0.103 mM for D-fructose 6-phosphate (mutant enzyme N15A, at 50°C) [Currie 2009]; 0.2544 mM for D-fructose 6-phosphate (R191A mutant, at 50°C) [Currie 2009]; 0.2544 mM for D-fructose 6-phosphate (mutant enzyme R191A, at 50°C) [Currie 2009]; 0.318 mM for D-fructose 6-phosphate (R185A mutant, at 50°C) [Currie 2009]; 0.318 mM for D-fructose 6-phosphate (mutant enzyme R185A, at 50°C) [Currie 2009]; 0.415 mM for D-fructose 6-phosphate (N160A mutant, at 50°C) [Currie 2009]; 0.415 mM for D-fructose 6-phosphate (mutant enzyme N160A, at 50°C) [Currie 2009]; 0.473 mM for ADP (R185A mutant, at 50°C) [Currie 2009]; 0.473 mM for ADP (mutant enzyme R185A, at 50°C) [Currie 2009]; 4.87 mM for D-fructose 6-phosphate (R191E mutant, at 50°C) [Currie 2009]; 4.87 mM for D-fructose 6-phosphate (mutant enzyme R191E, at 50°C) [Currie 2009]; 6.5 mM for D-fructose 6-phosphate (K158A mutant, at 50°C) [Currie 2009]; 22.6 mM for D-fructose 6-phosphate (D17A mutant, at 50°C) [Currie 2009]; 22.6 mM for D-fructose 6-phosphate (mutant enzyme D17A, at 50°C) [Currie 2009]; 65 mM for D-fructose 6-phosphate (mutant enzyme K158A, at 50°C) [Currie 2009]; 0.008 mM for ADP (presence of Mg2+, pH 6.5, 50°C) [Merino 2012]; 0.008 mM for ADP (presence of Mn2+, pH 6.5, 50°C) [Merino 2012]; 0.022 mM for ADP (presence of Co2+, pH 6.5, 50°C) [Merino 2012]; 0.056 mM for D-fructose 6-phosphate (pH 6.5, 40°C) [Castro-Fernandez 2017]
kcat in Pyrococcus horikoshii: 0.0048 s-1 for D-fructose 6-phosphate (D433A mutant) [Currie 2009]; 0.0048 s-1 for D-fructose 6-phosphate (mutant enzyme D433A, at 50°C) [Currie 2009]; 0.31 s-1 for D-fructose 6-phosphate (R185A mutant) [Currie 2009]; 0.351 s-1 for D-fructose 6-phosphate (mutant enzyme R185A, at 50°C) [Currie 2009]; 1.98 s-1 for D-fructose 6-phosphate (D17A mutant) [Currie 2009]; 1.98 s-1 for D-fructose 6-phosphate (mutant enzyme D17A, at 50°C) [Currie 2009]; 13 s-1 for D-fructose 6-phosphate (Q97A mutant) [Currie 2009]; 13 s-1 for D-fructose 6-phosphate (mutant enzyme Q97A, at 50°C) [Currie 2009]; 25.5 s-1 for D-fructose 6-phosphate (S189A mutant) [Currie 2009]; 25.5 s-1 for D-fructose 6-phosphate (mutant enzyme S189A, at 50°C) [Currie 2009]; 27.4 s-1 for D-fructose 6-phosphate (R191A mutant) [Currie 2009]; 27.4 s-1 for D-fructose 6-phosphate (mutant enzyme R191A, at 50°C) [Currie 2009]; 39.3 s-1 for D-fructose 6-phosphate (A71E mutant) [Currie 2009]; 39.3 s-1 for D-fructose 6-phosphate (mutant enzyme A71E, at 50°C) [Currie 2009]; 41 s-1 for D-fructose 6-phosphate (K158A mutant) [Currie 2009]; 41 s-1 for D-fructose 6-phosphate (mutant enzyme K158A, at 50°C) [Currie 2009]; 42.5 s-1 for D-fructose 6-phosphate (R191E mutant) [Currie 2009]; 42.5 s-1 for D-fructose 6-phosphate (mutant enzyme R191E, at 50°C) [Currie 2009]; 45.5 s-1 for D-fructose 6-phosphate (wild type enzyme, at 50°C) [Currie 2009]; 64.1 s-1 for D-fructose 6-phosphate (S263A mutant) [Currie 2009]; 64.1 s-1 for D-fructose 6-phosphate (mutant enzyme S263A, at 50°C) [Currie 2009]; 65.3 s-1 for D-fructose 6-phosphate (Q224A mutant) [Currie 2009]; 65.3 s-1 for D-fructose 6-phosphate (mutant enzyme Q224A, at 50°C) [Currie 2009]; 91.1 s-1 for D-fructose 6-phosphate (N15A mutant) [Currie 2009]; 91.1 s-1 for D-fructose 6-phosphate (mutant enzyme N15A, at 50°C) [Currie 2009]; 91.7 s-1 for D-fructose 6-phosphate (S183E mutant) [Currie 2009]; 91.7 s-1 for D-fructose 6-phosphate (mutant enzyme S183E, at 50°C) [Currie 2009]; 151 s-1 for D-fructose 6-phosphate (N160A mutant) [Currie 2009]; 151 s-1 for D-fructose 6-phosphate (mutant enzyme N160A, at 50°C) [Currie 2009]; 52 s-1 for ADP (presence of Mg2+, pH 6.5, 50°C) [Merino 2012]; 67 s-1 for ADP (presence of Mn2+, pH 6.5, 50°C) [Merino 2012]; 98 s-1 for ADP (presence of Co2+, pH 6.5, 50°C) [Merino 2012]; 21 s-1 for D-fructose 6-phosphate (pH 6.5, 40°C) [Castro-Fernandez 2017]
kcat/KM in Pyrococcus horikoshii: for ADP (the calculated value for UDP is 40times higher than that of ADP, indicating a strong preference for ADP over UDP as the phosphoryl group donor) [Currie 2009]; 0.0876 mM-1 s-1 for D-fructose 6-phosphate (mutant enzyme D17A, at 50°C) [Currie 2009]; 0.345 mM-1 s-1 for ADP (mutant enzyme D433A, at 50°C) [Currie 2009]; 0.378 mM-1 s-1 for D-fructose 6-phosphate (mutant enzyme D433A, at 50°C) [Currie 2009]; 0.742 mM-1 s-1 for ADP (mutant enzyme R185A, at 50°C) [Currie 2009]; 1.1 mM-1 s-1 for D-fructose 6-phosphate (mutant enzyme R185A, at 50°C) [Currie 2009]; 6.31 mM-1 s-1 for D-fructose 6-phosphate (mutant enzyme K158A, at 50°C) [Currie 2009]; 8.73 mM-1 s-1 for D-fructose 6-phosphate (mutant enzyme R191E, at 50°C) [Currie 2009]; 107 mM-1 s-1 for D-fructose 6-phosphate (mutant enzyme R191A, at 50°C) [Currie 2009]; 364 mM-1 s-1 for D-fructose 6-phosphate (mutant enzyme N160A, at 50°C) [Currie 2009]; 702 mM-1 s-1 for ADP (mutant enzyme R191E, at 50°C) [Currie 2009]; 884 mM-1 s-1 for D-fructose 6-phosphate (mutant enzyme N15A, at 50°C) [Currie 2009]; 1060 mM-1 s-1 for D-fructose 6-phosphate (mutant enzyme S183E, at 50°C) [Currie 2009]; 1080 mM-1 s-1 for ADP (mutant enzyme K158A, at 50°C) [Currie 2009]; 1600 mM-1 s-1 for ADP (mutant enzyme S189A, at 50°C) [Currie 2009]; 1620 mM-1 s-1 for D-fructose 6-phosphate (mutant enzyme S263A, at 50°C) [Currie 2009]; 1690 mM-1 s-1 for D-fructose 6-phosphate (mutant enzyme Q224A, at 50°C) [Currie 2009]; 1720 mM-1 s-1 for D-fructose 6-phosphate (mutant enzyme A71E, at 50°C) [Currie 2009]; 1740 mM-1 s-1 for ADP (mutant enzyme Q97A, at 50°C) [Currie 2009]; 1840 mM-1 s-1 for D-fructose 6-phosphate (mutant enzyme Q97A, at 50°C) [Currie 2009]; 1890 mM-1 s-1 for ADP (mutant enzyme R191A, at 50°C) [Currie 2009]; 2090 mM-1 s-1 for ADP (mutant enzyme N160A, at 50°C) [Currie 2009]; 2210 mM-1 s-1 for ADP (mutant enzyme Q224A, at 50°C) [Currie 2009]; 2820 mM-1 s-1 for ADP (mutant enzyme A71E, at 50°C) [Currie 2009]; 2830 mM-1 s-1 for D-fructose 6-phosphate (mutant enzyme S189A, at 50°C) [Currie 2009]; 2990 mM-1 s-1 for D-fructose 6-phosphate (wild type enzyme, at 50°C) [Currie 2009]; 3080 mM-1 s-1 for ADP (mutant enzyme S263A, at 50°C) [Currie 2009]; 3100 mM-1 s-1 for ADP (mutant enzyme S183E, at 50°C) [Currie 2009]; 3450 mM-1 s-1 for ADP (wild type enzyme, at 50°C) [Currie 2009]; 3830 mM-1 s-1 for ADP (mutant enzyme N15A, at 50°C) [Currie 2009]; 4400 mM-1 s-1 for ADP (presence of Co2+, pH 6.5, 50°C) [Merino 2012]
kcat/KM in Pyrococcus horikoshii: 6500 mM-1 s-1 for ADP (presence of Mg2+, pH 6.5, 50°C) [Merino 2012]; 8400 mM-1 s-1 for ADP (presence of Mn2+, pH 6.5, 50°C) [Merino 2012]; 375 mM-1 s-1 for D-fructose 6-phosphate (pH 6.5, 40°C) [Castro-Fernandez 2017]
Function in Pyrococcus horikoshii: metabolism (Embden-Meyerhof glycolytic pathway, early step) [Currie 2009]; evolution (the enzyme belongs to the ADP-dependent phosphofructokinase/glucokinase family. Homology modeling of ADP-dependent sugar kinases from Halobacteria, Methanosarcinales and Eukarya, overview. Models built are divided into four groups based on the taxonomic categorization of the source organism and their ability to grow in high salinity environments as reported in the literature. The groups defined are: Halobacteria, halophilic Methanosarcinales, non-halophilic Methanosarcinales, and Eukarya, the latter used as a control outgroup. Analsis of enzyme ADP-PFK structure (PDB ID 1U2X) from Pyrococcus furiosus. Sequences and structures comparisons. Pyrococcus horikoshii posseses a phosphofructokinase and a glucokinase) [Gonzalez-Ordenes 2018]; evolution (consensus phylogenetic tree of the ADP-dependent sugar kinases family, evolutionary history of enzyme substrate affinity, reconstruction) [Castro-Fernandez 2017]; molecular modeling, docking with D-glucose and D-fructose 6-phosphate, and molecular dynamics [Castro-Fernandez 2017]
Variants in Pyrococcus horikoshii: A71E (production by site-directed mutagenesis) [Currie 2009]; A71E (the mutant shows slightly decreased kcat compared to the wild type enzyme) [Currie 2009]; D17A (production by site-directed mutagenesis) [Currie 2009]; D17A (the mutant shows severely decreased kcat compared to the wild type enzyme) [Currie 2009]; D433A (production by site-directed mutagenesis, loss of PFK activity) [Currie 2009]; D433A (the mutant shows no acitivity) [Currie 2009]; K158A (production by site-directed mutagenesis) [Currie 2009]; K158A (the mutant shows slightly decreased kcat compared to the wild type enzyme) [Currie 2009]; N15A (production by site-directed mutagenesis) [Currie 2009]; N15A (the mutant shows increased kcat compared to the wild type enzyme) [Currie 2009]; N160A (production by site-directed mutagenesis) [Currie 2009]; N160A (the mutant shows strongly increased kcat compared to the wild type enzyme) [Currie 2009]; Q224A (production by site-directed mutagenesis) [Currie 2009]; Q224A (the mutant shows increased kcat compared to the wild type enzyme) [Currie 2009]; Q97A (production by site-directed mutagenesis) [Currie 2009]; Q97A (the mutant shows decreased kcat compared to the wild type enzyme) [Currie 2009]; R185A (production by site-directed mutagenesis) [Currie 2009]; R185A (the mutant shows no acitivity) [Currie 2009]; R191A (production by site-directed mutagenesis) [Currie 2009]; R191A (the mutant shows decreased kcat compared to the wild type enzyme) [Currie 2009]; R191E (production by site-directed mutagenesis) [Currie 2009]; R191E (the mutant shows almost wild type enzyme activity) [Currie 2009]; S183A (the mutant shows strongly increased kcat compared to the wild type enzyme) [Currie 2009]; S183E (production by site-directed mutagenesis, the S183E mutant displays significantly less activity when the phosphoryl donor is replaced with IDP, UDP, GDP, or CDP compared with the wild type) [Currie 2009]; S183E (the mutant displays significantly less activity when the phosphoryl donor ADP is replaced with IDP, UDP, GDP, or CDP, compared with the wild type) [Currie 2009]; S189A (production by site-directed mutagenesis) [Currie 2009]; S189A (the mutant shows decreased kcat compared to the wild type enzyme) [Currie 2009]; S263A (production by site-directed mutagenesis) [Currie 2009]; S263A (the mutant shows increased kcat compared to the wild type enzyme) [Currie 2009]
pH optimum in Pyrococcus horikoshii: 6.5 (assay at) [Gonzalez-Ordenes 2018, Castro-Fernandez 2017]
Temperature optimum in Pyrococcus horikoshii: 50 °C (assay at) [Currie 2009]; 40 °C (assay at) [Gonzalez-Ordenes 2018, Castro-Fernandez 2017]
Crystal structure in Pyrococcus horikoshii: hanging drop vapor diffusion method, the apo-enzyme is crystallized using 22% PEG 4000, 0.1 M Tris-HCl, pH 8.5, and 0.2 M LiSO4, at 21°C. Crystals of the PFK complex with AMP are obtained by crystallization of the PFK D17A protein in the presence of 20% PEG 3350, 0.2 M lithium citrate, 10 mM D-fructose 6-phosphate, and 5 mM ADP [Currie 2009]; through hanging drop vapor diffusion at 21°C by mixing protein solution with solution consisting of 22% PEG 4000, 0.1 M Tris-HCl, pH 8.5, and 0.2 M Li2SO4, crystals of the ADP-dependent 6-phosphofructokinase complex with AMP are obtained by crystallization of the mutant protein D17A protein in the presence of 20% PEG 3350, 0.2 M lithium citrate, 10 mM fructose 6-phosphate, and 5 mM ADPcrystal structure of ADP-dependent 6-phosphofructokinase in both apo- and AMP-bound forms determined to 2.0 A and 1.9 A resolution [Currie 2009]
Cloning in Pyrococcus horikoshii: expressed in Escherichia coli BL21(DE3) and DL41(DE3) cells [Currie 2009]; recombinant wild type and mutant native and selenomethionine-labeled proteins are expressed in BL21(DE3) and DL41(DE3) Escherichia coli cells [Currie 2009]; phylogenetic analysis [Gonzalez-Ordenes 2018]; gene pfkC, phylogenetic analysis, recombinant expression of His-tagged enzyme in Escherichia coli strain BL21(DE3) [Castro-Fernandez 2017]
Purification in Pyrococcus horikoshii: by using nickel-nitrilotriacetic acid affinity chromatography and gel filtration [Currie 2009]; Ni-NTA column chromatography [Currie 2009]; recombinant His-tagged enzyme from Escherichia coli strain BL21(DE3) by nickel affinity chromatography, dialysis, and anion exchange chromatography [Castro-Fernandez 2017]
Natural substrates and products in Thermococcus kodakarensis: ADP + D-fructose 1,6-bisphosphate <=> ATP + D-fructose 6-phosphate [Shakir 2020]; ADP + D-fructose 6-phosphate <=> AMP + D-fructose 1,6-bisphosphate [Shakir 2020]; ATP + D-fructose 6-phosphate <=> ADP + D-fructose 1,6-bisphosphate [Shakir 2020]
Substrates and products in Thermococcus kodakarensis: ADP + 2'-deoxyadenosine -> AMP + ? [Shakir 2020]; ADP + 2'-deoxyadenosine <=> AMP + dAMP [Shakir 2020]; ADP + adenosine <=> 2 AMP [Shakir 2020]; ADP + adenosine -> AMP + ? [Shakir 2020]; ADP + D-fructose 6-phosphate <=> AMP + D-fructose 1,6-bisphosphate (the rate of dephosphorylation of fructose 1,6-bisphosphate is 3times lower at 50°C than the phosphorylation of fructose 6-phosphate) [Shakir 2020]; ADP + D-glucose -> AMP + D-glucose 6-phosphate [Shakir 2020]; ADP + D-glucose <=> AMP + D-glucose 6-phosphate (cf. EC 2.7.1.147) [Shakir 2020]; ADP + ribose 5-phosphate -> AMP + ? [Shakir 2020]; ADP + ribose 5-phosphate <=> AMP + ribose 1,5-bisphosphate [Shakir 2020]; ADP + thymidine -> AMP + ? [Shakir 2020]; ADP + thymidine <=> AMP + TMP [Shakir 2020]; AMP + D-fructose 1,6-bisphosphate <=> ADP + D-fructose 6-phosphate [Shakir 2020]; ATP + D-fructose 6-phosphate <=> ADP + D-fructose 1,6-bisphosphate (20% phosphofructokinase activity is observed in the presence of 2 mM ATP compared to 100% in the presence of equimolar ADP) [Shakir 2020]; ATP + D-fructose 6-phosphate <=> ADP + D-fructose 1,6-bisphosphate (only 20% phosphofructokinase activity is observed in the presence of 2 mM ATP compared to 100% in the presence of equimolar ADP. No significant activity is detected in the presence of other phosphoryl donors examined) [Shakir 2020]; the enzyme prefers ADP as phosphoryl donor, but ADP can be replaced by ATP resulting in a 5fold lower activity. The enzyme catalyzes the phosphorylation of fructose 6-phosphate and dephosphorylation of fructose 1,6-bisphosphate. In addition, it is able to phosphorylate D-glucose and nucleosides but with a much lower rate compared to that of fructose 6-phosphate, the enzyme shows 450fold lower activity with D-glucose (cf. EC 2.7.1.147) compared to that with fructose 6-phosphate. Only 20% phosphofructokinase activity is observed in the presence of 2 mM ATP compared to 100% in the presence of equimolar ADP. No significant activity is detected in the presence of other phosphoryl donors examined. For the phosphoryl acceptor specificity, a number of alternative substrates including nucleosides, sugars and sugar phosphates are examined. Among the nucleoside substrates, adenosine shows 12%, 2-deoxyadenosine 17.5%, and thymidine 18% consumption of ADP. Among sugars and sugar phosphates, 22% and 5% relative activities can be observed with glucose and ribose 5-phosphate, respectively. Substrate specificity, overview [Shakir 2020]
Cofactors in Thermococcus kodakarensis: ADP [Shakir 2020]
Metals and ions in Thermococcus kodakarensis: Ca2+ (slight activation) [Shakir 2020]; Cd2+ (slight activation) [Shakir 2020]; Co2+ (best activating divalent cation) [Shakir 2020]; Co2+ (metal-ion dependent enzyme, highest activity (5.09 mM/min*mg) in presence of Co2+ followed by Mg2+ (3.28 mM/min*mg) at 90°C and pH 7.5) [Shakir 2020]; Mg2+ (activates to 64% compared to Co2+) [Shakir 2020]; Mg2+ (metal-ion dependent enzyme, highest activity (5.09 mM/min*mg) in presence of Co2+ followed by Mg2+ (3.28 mM/min*mg) at 90°C and pH 7.5) [Shakir 2020]; Mn2+ (activates to 64% compared to Co2+) [Shakir 2020]; Mn2+ (dependent on divalent metal cations. Highest activity in the presence of Co2+ (100%) followed by Mg2+ (64%), Mn2+ (64%) and Ni2+ (34%)) [Shakir 2020]; the phosphofructokinase activity of the enzyme is metal ion-dependent, the highest activity is found in the presence of Co2+, followed by Mg2+ at 90°C and pH 7.5. 18% of maximal activity is shown in absence of metal ions [Shakir 2020]; Ni2+ (activates to 34% compared to Co2+) [Shakir 2020]; Ni2+ (dependent on divalent metal cations. Highest activity in the presence of Co2+ (100%) followed by Mg2+ (64%), Mn2+ (64%) and Ni2+ (34%)) [Shakir 2020]
Activators (+) in Thermococcus kodakarensis: phosphoenol pyruvate (slight activation) [Shakir 2020]; phosphoenol pyruvate (slightly enhances activity) [Shakir 2020]
Inhibitors (-) in Thermococcus kodakarensis: adenosine (slight inhibition) [Shakir 2020]; AMP (competitive) [Shakir 2020]; ATP (competitive) [Shakir 2020]; citrate (slight inhibition) [Shakir 2020]; EDTA (5 mM, complete loss of activity) [Shakir 2020]; addition of pyruvate does not affect the activity [Shakir 2020]; Zn2+ (slightly inhibitory) [Shakir 2020]
KM in Thermococcus kodakarensis: Michaelis-Menten kinetic analysis of the phosphofructokinase activity, overview [Shakir 2020]; 0.32 mM for ADP (pH 7.5, 90°C, 5 mM Co2+) [Shakir 2020]; 0.32 mM for ADP (pH 7.5, 90°C, recombinant enzyme, in presence of Co2+, substrates ADP and D-fructose 6-phosphate) [Shakir 2020]; 0.55 mM for D-fructose 6-phosphate (pH 7.5, 50°C, 5 mM Mg2+) [Shakir 2020]; 0.55 mM for D-fructose 6-phosphate (pH 7.5, 50°C, recombinant enzyme, in presence of Mg2+, substrates ADP and D-fructose 6-phosphate) [Shakir 2020]; 0.58 mM for D-fructose 6-phosphate (pH 7.5, 50°C, 5 mM Co2+) [Shakir 2020]; 0.58 mM for D-fructose 6-phosphate (pH 7.5, 50°C, recombinant enzyme, in presence of Co2+, substrates ADP and D-fructose 6-phosphate) [Shakir 2020]; 0.7 mM for D-fructose 1,6-bisphosphate (pH 7.5, 50°C, 5 mM Mg2+) [Shakir 2020]; 0.74 mM for ADP (pH 7.5, 50°C, 5 mM Mg2+) [Shakir 2020]; 0.74 mM for ADP (pH 7.5, 50°C, recombinant enzyme, in presence of Mg2+, substrates ADP and D-fructose 6-phosphate) [Shakir 2020]; 0.74 mM for D-fructose 6-phosphate (pH 7.5, 90°C, 5 mM Co2+) [Shakir 2020]; 0.74 mM for D-fructose 6-phosphate (pH 7.5, 90°C, recombinant enzyme, in presence of Co2+, substrates ADP and D-fructose 6-phosphate) [Shakir 2020]; 0.86 mM for ADP (pH 7.5, 50°C, 5 mM Co2+) [Shakir 2020]; 0.86 mM for ADP (pH 7.5, 50°C, recombinant enzyme, in presence of Co2+, substrates ADP and D-fructose 6-phosphate) [Shakir 2020]; 1.57 mM for AMP (pH 7.5, 50°C, 5 mM Mg2+) [Shakir 2020]; 90 mM for D-glucose (pH 7.5, 50°C, 5 mM Mg2+) [Shakir 2020]; 90 mM for D-glucose (pH 7.5, 50°C, recombinant enzyme, in presence of Mg2+, substrates ADP and D-glucose) [Shakir 2020]
kcat in Thermococcus kodakarensis: 95 s-1 for D-fructose 1,6-bisphosphate (pH 7.5, 50°C, 5 mM Mg2+) [Shakir 2020]; 104 s-1 for D-glucose (pH 7.5, 50°C, 5 mM Mg2+) [Shakir 2020]; 104 s-1 for D-glucose (pH 7.5, 50°C, recombinant enzyme, in presence of Mg2+, substrates ADP and D-glucose) [Shakir 2020]; 112 s-1 for AMP (pH 7.5, 50°C, 5 mM Mg2+) [Shakir 2020]; 282 s-1 for D-fructose 6-phosphate (pH 7.5, 50°C, 5 mM Mg2+) [Shakir 2020]; 282 s-1 for D-fructose 6-phosphate (pH 7.5, 50°C, recombinant enzyme, in presence of Mg2+, substrates ADP and D-fructose 6-phosphate) [Shakir 2020]; 338 s-1 for ADP (pH 7.5, 50°C, 5 mM Mg2+) [Shakir 2020]; 338 s-1 for ADP (pH 7.5, 50°C, recombinant enzyme, in presence of Mg2+, substrates ADP and D-fructose 6-phosphate) [Shakir 2020]; 475 s-1 for ADP (pH 7.5, 50°C, 5 mM Co2+) [Shakir 2020]; 475 s-1 for ADP (pH 7.5, 50°C, recombinant enzyme, in presence of Co2+, substrates ADP and D-fructose 6-phosphate) [Shakir 2020]; 495 s-1 for D-fructose 6-phosphate (pH 7.5, 50°C, 5 mM Co2+) [Shakir 2020]; 495 s-1 for D-fructose 6-phosphate (pH 7.5, 50°C, recombinant enzyme, in presence of Co2+, substrates ADP and D-fructose 6-phosphate) [Shakir 2020]; 4238 s-1 for D-fructose 6-phosphate (pH 7.5, 90°C, recombinant enzyme, in presence of Co2+, substrates ADP and D-fructose 6-phosphate) [Shakir 2020]; 4328 s-1 for D-fructose 6-phosphate (pH 7.5, 90°C, 5 mM Co2+) [Shakir 2020]; 4410 s-1 for ADP (pH 7.5, 90°C, 5 mM Co2+) [Shakir 2020]; 4410 s-1 for ADP (pH 7.5, 90°C, recombinant enzyme, in presence of Co2+, substrates ADP and D-fructose 6-phosphate) [Shakir 2020]
kcat/KM in Thermococcus kodakarensis: 1.16 mM-1 s-1 for D-glucose (pH 7.5, 50°C, recombinant enzyme, in presence of Mg2+, substrates ADP and D-glucose) [Shakir 2020]; 115 mM-1 s-1 for D-glucose (pH 7.5, 50°C, 5 mM Mg2+) [Shakir 2020]; 127 mM-1 s-1 for D-fructose 1,6-bisphosphate (pH 7.5, 50°C, 5 mM Mg2+) [Shakir 2020]; 138 mM-1 s-1 for ADP (pH 7.5, 90°C, 5 mM Co2+) [Shakir 2020]; 456.8 mM-1 s-1 for ADP (pH 7.5, 50°C, recombinant enzyme, in presence of Mg2+, substrates ADP and D-fructose 6-phosphate) [Shakir 2020]; 457 mM-1 s-1 for ADP (pH 7.5, 50°C, 5 mM Mg2+) [Shakir 2020]; 512.7 mM-1 s-1 for D-fructose 6-phosphate (pH 7.5, 50°C, recombinant enzyme, in presence of Mg2+, substrates ADP and D-fructose 6-phosphate) [Shakir 2020]; 513 mM-1 s-1 for D-fructose 6-phosphate (pH 7.5, 50°C, 5 mM Mg2+) [Shakir 2020]; 552 mM-1 s-1 for ADP (pH 7.5, 50°C, 5 mM Co2+) [Shakir 2020]; 552 mM-1 s-1 for ADP (pH 7.5, 50°C, recombinant enzyme, in presence of Co2+, substrates ADP and D-fructose 6-phosphate) [Shakir 2020]; 565 mM-1 s-1 for D-fructose 6-phosphate (pH 7.5, 90°C, 5 mM Co2+) [Shakir 2020]; 713 mM-1 s-1 for AMP (pH 7.5, 50°C, 5 mM Mg2+) [Shakir 2020]; 851 mM-1 s-1 for D-fructose 6-phosphate (pH 7.5, 50°C, 5 mM Co2+) [Shakir 2020]; 853.5 mM-1 s-1 for D-fructose 6-phosphate (pH 7.5, 50°C, recombinant enzyme, in presence of Co2+, substrates ADP and D-fructose 6-phosphate) [Shakir 2020]; 5727 mM-1 s-1 for D-fructose 6-phosphate (pH 7.5, 90°C, recombinant enzyme, in presence of Co2+, substrates ADP and D-fructose 6-phosphate) [Shakir 2020]; 13781 mM-1 s-1 for ADP (pH 7.5, 90°C, recombinant enzyme, in presence of Co2+, substrates ADP and D-fructose 6-phosphate) [Shakir 2020]
Specific activity in Thermococcus kodakarensis: 5.09 µmol/min/mg (substrate: , pH 7.5, 50°C) [Shakir 2020]; 19.5 µmol/min/mg (purified recombinant enzyme, pH 7.5, 50°C, in presence of Co2+, substrates ADP and ribose 5-phosphate) [Shakir 2020]; 19.5 µmol/min/mg (substrate: ribose 5-phosphate, pH 7.5, 50°C) [Shakir 2020]; 46 µmol/min/mg (purified recombinant enzyme, pH 7.5, 50°C, in presence of Co2+, substrates ADP and adenosine) [Shakir 2020]; 46 µmol/min/mg (substrate: adenosine, pH 7.5, 50°C) [Shakir 2020]; 66 µmol/min/mg (purified recombinant enzyme, pH 7.5, 50°C, in presence of Co2+, substrates ADP and 2-deoxyadenosine) [Shakir 2020]; 66 µmol/min/mg (substrate: 2-deoxyadenosine, pH 7.5, 50°C) [Shakir 2020]; 70 µmol/min/mg (purified recombinant enzyme, pH 7.5, 50°C, in presence of Co2+, substrates ADP and thymidine) [Shakir 2020]; 70 µmol/min/mg (substrate: thymidine, pH 7.5, 50°C) [Shakir 2020]; 86 µmol/min/mg (purified recombinant enzyme, pH 7.5, 50°C, in presence of Co2+, substrates ADP and D-glucose, reaction of EC 2.7.1.147) [Shakir 2020]; 86 µmol/min/mg (substrate: D-glucose, pH 7.5, 50°C) [Shakir 2020]; 3280 µmol/min/mg (purified recombinant enzyme, pH 7.5, 50°C, in presence of Mg2+, substrates ADP and D-fructose 6-phosphate) [Shakir 2020]; 5090 µmol/min/mg (purified recombinant enzyme, pH 7.5, 50°C, in presence of Co2+, substrates ADP and D-fructose 6-phosphate) [Shakir 2020]
Function in Thermococcus kodakarensis: physiological function (the phosphofructokinase activity of the enzyme is not allosterically regulated) [Shakir 2020]
Subunits in Thermococcus kodakarensis: x * 52000, SDS-PAGE [Shakir 2020]; x * 52661, sequence calculation, x * 52000, recombinant enzyme, SDS-PAGE [Shakir 2020]
Molecular weight in Thermococcus kodakarensis: 52000 Da (SDS-PAGE) [Shakir 2020]
pH optimum in Thermococcus kodakarensis: 7.4 [Shakir 2020]; 7.5 (assay at) [Shakir 2020]
pH range in Thermococcus kodakarensis: 4-9 (activity range, profile overview) [Shakir 2020]; 6-8 (pH 6.0: about 80% of maximal activity, pH 8.0: about 45% of maximal activity) [Shakir 2020]
Temperature optimum in Thermococcus kodakarensis: 90 °C [Shakir 2020]
Temperature range in Thermococcus kodakarensis: 50-100 °C (activity range, profile overview) [Shakir 2020]; 70-100 °C (70°C: about 45% of maximal activity, 100°C: about 75% of maximal activity) [Shakir 2020]
pI in Thermococcus kodakarensis: 6.71 (sequence calculation) [Shakir 2020]
Thermal stability in Thermococcus kodakarensis: 80 °C (no significant difference activity after incubation of 180 min) [Shakir 2020]; 80 °C (purified enzyme, 180 min, completely stable) [Shakir 2020]; 90 °C (half-life: 120 min) [Shakir 2020]; 90 °C (purified enzyme, half life is 120 min) [Shakir 2020]; 100 °C (half-life: 30 min) [Shakir 2020]; 100 °C (purified enzyme, half life is 30 min) [Shakir 2020]
Cloning in Thermococcus kodakarensis: expressed in Escherichia coli [Shakir 2020]; gene pfkC, sequence comparisons, recombinant expression in Escherichia coli strain BL21-CodonPlus(DE3)-RIL as soluble and active enzyme [Shakir 2020]
Purification in Thermococcus kodakarensis: recombinant enzyme 3.5fold from Escherichia coli strain BL21-CodonPlus(DE3)-RIL by heat treatment at 80°C for 30 min, anion exchange chromatography, and dialysis, followed by hydrophobic interaction chromatography, and again dialysis [Shakir 2020]

Enzyme: EC 2.7.1.146: ADP-specific phosphofructokinase.
Class: Transferases > Transferring phosphorus-containing groups > Phosphotransferases with an alcohol group as acceptor
Synonyms: ADP dependent phosphofructokinase, ADP-6-phosphofructokinase, ADP-dependent 6-phosphofructokinase, ADP-dependent glucokinase/phosphofructokinase, ADP-dependent PFK, ADP-dependent phosphofructokinase, ADP-Pfk, bifunctional ADP-dependent phosphofructokinase/glucokinase, MJ1604, MmPFK/GK, pfkC, PhPFK, TLPFK
BRENDA pathways: glycolysis
KEGG pathways: Biosynthesis of secondary metabolites; Fructose and mannose metabolism; Glycolysis / Gluconeogenesis; Methane metabolism; Microbial metabolism in diverse environments; Pentose phosphate pathway
MetaCyc pathways: 1,3-propanediol biosynthesis (engineered); formaldehyde assimilation II (assimilatory RuMP Cycle); gluconeogenesis II (Methanobacterium thermoautotrophicum); glycolysis I (from glucose 6-phosphate); glycolysis II (from fructose 6-phosphate); glycolysis III (from glucose); glycolysis IV; glycolysis V (Pyrococcus)
Protein in Pyrococcus horikoshii: pfkC (O59355) (pfkC (O59355): strain OT3) [Currie 2009]; studied in [Merino 2012]; pfkC (O59355) [Gonzalez-Ordenes 2018, Castro-Fernandez 2017]
Names used in Pyrococcus horikoshii: ADP-dependent 6-phosphofructokinase [Currie 2009]; ADP-Pfk [Currie 2009, Gonzalez-Ordenes 2018]; PhPFK [Currie 2009, Castro-Fernandez 2017]; ADP-dependent phosphofructokinase [Gonzalez-Ordenes 2018]; PFK [Castro-Fernandez 2017]
Protein in Thermococcus kodakarensis: pfkC (Q5JD05) (pfkC (Q5JD05): Pyrococcus kodakaraensis strain KOD1) [Shakir 2020]
Names used in Thermococcus kodakarensis: ADP-dependent phosphofructokinase [Shakir 2020]; PFK [Shakir 2020]; pfkC [Shakir 2020]; TK0376 (locus name) [Shakir 2020]

References:
[Currie 2009] Currie, M.A.; Merino, F.; Skarina, T.; Wong, A.H.; Singer, A.; Brown, G.; Savchenko, A.; Caniuguir, A.; Guixe, V.; Yakunin, A.F.; Jia, Z. ADP-dependent 6-phosphofructokinase from Pyrococcus horikoshii OT3: structure determination and biochemical characterization of PH1645 (2009), J. Biol. Chem., 284, 22664-22671.
[Merino 2012] Merino, F.; Rivas-Pardo, J.A.; Caniuguir, A.; Garcia, I.; Guixe, V. Catalytic and regulatory roles of divalent metal cations on the phosphoryl-transfer mechanism of ADP-dependent sugar kinases from hyperthermophilic archaea (2012), Biochimie, 94, 516-524.
[Gonzalez-Ordenes 2018] Gonzalez-Ordenes, F.; Cea, P.A.; Fuentes-Ugarte, N.; Munoz, S.M.; Zamora, R.A.; Leonardo, D.; Garratt, R.C.; Castro-Fernandez, V.; Guixe, V. ADP-dependent kinases from the archaeal order Methanosarcinales adapt to salt by a non-canonical evolutionarily conserved strategy (2018), Front. Microbiol., 9, 1305 .
[Castro-Fernandez 2017] Castro-Fernandez, V.; Herrera-Morande, A.; Zamora, R.; Merino, F.; Gonzalez-Ordenes, F.; Padilla-Salinas, F.; Pereira, H.M.; Brandao-Neto, J.; Garratt, R.C.; Guixe, V. Reconstructed ancestral enzymes reveal that negative selection drove the evolution of substrate specificity in ADP-dependent kinases (2017), J. Biol. Chem., 292, 15598-15610 .
[Shakir 2020] Shakir, N.; Bibi, T.; Aslam, M.; Rashid, N. Biochemical characterization of a highly active ADP-dependent phosphofructokinase from Thermococcus kodakarensis (2020), J. Biosci. Bioeng., 129, 6-15 .